cAMP/PKA signaling pathway in C
Roles of Different Signaling Pathways in Cryptococcus neoformans Virulence. Fawad Mahmood, et al. J Fungi (Basel). 2024 Nov;10(11). PMC11595439, F2

cAMP/PKA signaling pathway in C. neoformans. This figure shows the cAMP/PKA pathway in C. neoformans. Environmental signals trigger the activation of G-protein-coupled receptors (GPCRs) on the cell membrane. This activation stimulates G proteins, which in turn activate the enzyme adenylyl cyclase (Cac1). Cac1 converts ATP into cAMP, a secondary messenger that activates protein kinase A (PKA). When activated, PKA moves into the nucleus, which controls gene expression, contributing to key virulence factors such as capsule formation, melanin production, and thermotolerance

Possible Homo sapiens genes, matched automatically to the figure's text: TMEM54, CACUL1, PRKAR1A, PRKAR1B, PRKAR2A, PRKAR2B, PRKACA, PRKACB, PRKACG, FZD4, NMUR1, LPAR3, LGR6, MRGPRX3, MRGPRX4, GPR151, OXER1, GPRC6A, MRGPRX1, VN1R17P, GPR166P, GRM1, GRM2, GRM3, GRM4, GRM5, GRM6, GRM7, GRM8, CASR, GABBR1, GABBR2, GPR156, GPR158, GPR179, GPRC5A, GPRC5B, GPRC5C, GPRC5D, GNAO1, GNAI1, GNAI2, GNAI3, GNAT1, GNAT2, GNAT3, GNAZ, GNAS, GNAL, GNAQ, GNA11, GNA14, GNA15, GNA12, GNA13, ATP8A2, CAMP
